Saccharomyces cerevisiae S288C: enzymatic reactions outside pathways, EC 4.2

Source: YeastCyc

Reactions:
- a (3R)-3-hydroxyacyl-[acyl-carrier protein] => a trans-2-enoyl-[acyl-carrier protein] + H2O (EC 4.2.1.59; 3-HYDROXYDECANOYL-ACP-DEHYDR-RXN)
   enzyme: (3R)-3-hydroxyacyl-[acyl-carrier-protein] dehydratase, encoded by HTD2 (YHR067W); evidence: experimental, PMID 15387819
- L-cysteine + L-homocysteine <=> L-cystathionine + hydrogen sulfide (EC 4.2.1.22; RXN66-562)
   enzyme: cystathionine beta-synthase, encoded by CYS4 (YGR155W)
- 2 L-cysteine <=> lanthionine + hydrogen sulfide (EC 4.2.1.22; RXN66-534)
   enzyme: cystathionine beta-synthase, encoded by CYS4 (YGR155W)
- hydrogencarbonate + H+ <=> CO2 + H2O (EC 4.2.1.1; RXN0-5224)
   enzyme: carbonate dehydratase, encoded by NCE103 (YNL036W)
- a pyrimidine base lesion in DNA + H2O <=> a [DNA]-3'-alpha,beta-unsaturated aldehyde + a 5'-phospho-[DNA] + a modified nucleobase + H+ (EC 4.2.99.18; RXN0-2601)
   enzyme: 8-OxoGuanine Glycosylase/lyase, encoded by OGG1 (YML060W)
   enzyme: APurinic/apyrimidinic eNdonuclease, encoded by APN1 (YKL114C)
- (6R)-4a-hydroxy-tetrahydrobiopterin => (6R)-L-erythro-6,7-dihydrobiopterin + H2O (EC 4.2.1.96; RXN-7908)
   enzyme: 4α-hydroxytetrahydrobiopterin dehydratase, encoded by YHL018W
- urea <=> H2O + cyanamide (EC 4.2.1.69; CYANAMIDE-HYDRATASE-RXN)
   enzyme: cyanamide hydratase, encoded by DDI2 (YFL061W), DDI3 (YNL335W)
- a DNA containing an apurinic/apyrimidinic site => a 5'-phospho-[DNA] + a DNA with 3'-terminal unsaturated sugar + H+ (EC 4.2.99.18; 4.2.99.18-RXN)
   enzyme: bifunctional N-glycosylase/AP lyase ogg2, encoded by NTG1 (YAL015C)
   enzyme: bifunctional N-glycosylase/AP lyase, encoded by NTG2 (YOL043C)
   enzyme: 8-OxoGuanine Glycosylase/lyase, encoded by OGG1 (YML060W)
   enzyme: APurinic/apyrimidinic eNdonuclease, encoded by APN1 (YKL114C)
   enzyme: DNA-(apurinic or apyrimidinic site) lyase, encoded by APN2 (YBL019W)
- (1S,2R)-1-C-(indol-3-yl)glycerol 3-phosphate + L-serine => L-tryptophan + H2O + D-glyceraldehyde 3-phosphate (EC 4.2.1.20; TRYPSYN-RXN)
   enzyme: tryptophan synthetase, encoded by TRP5 (YGL026C)
- (2S,3S)-2-methylcitrate <=> cis-2-methylaconitate + H2O (EC 4.2.1.79; 2-METHYLCITRATE-DEHYDRATASE-RXN)
   enzyme: prpD Homolog, encoded by PDH1 (YPR002W)
- L-cysteine + H2O <=> L-serine + hydrogen sulfide (EC 4.2.1.22; RXN-19038)
   enzyme: cystathionine beta-synthase, encoded by CYS4 (YGR155W)
- citrate <=> D-threo-isocitrate (EC 4.2.1.3; RXN-14047)
   enzyme: aconitase, encoded by ACO1 (YLR304C)
   enzyme: aconitate hydratase, encoded by ACO2 (YJL200C)
- (2R)-homocitrate => (1R,2S)-homoisocitrate (EC 4.2.1.114; RXN-13722)
   enzyme: homoaconitate hydratase, encoded by LYS4 (YDR234W)
- (2R,3S)-3-isopropylmalate <=> (2S)-2-isopropylmalate (EC 4.2.1.33; RXN-13163)
   enzyme: isopropylmalate isomerase, encoded by LEU1 (YGL009C)
